Relations of Homo sapiens SLK in Comparative Toxicogenomics Database, through Pathway Commons
Gene-to-gene relations here were derived automatically, often by joining two papers through a shared chemical. They need not mean that one gene acts on the other.

SLK has its expression controlled by ESR2 [PMID 20884965].
SLK has its state changed by AQP7 [PMID 11972053, 32406909]; AQP9 [PMID 11972053, 19341753, 32406909]; AS3MT [PMID 28537708, 32406909]; CTSL [PMID 23968587, 32406909]; GSTO1 [PMID 16930657, 32406909]; OGA; PNP [PMID 12928150, 19248796, 32406909]; SLCO1B1 [PMID 16479312, 32406909].
SLK is affected by (+)-catechin [PMID 24763279]; 17beta-estradiol [PMID 31614463]; 2,3,7,8-tetrachlorodibenzodioxine [PMID 21570461, 22574217, 34747641]; FR900359 [PMID 37730182]; Lactic Acid [PMID 30851411]; Resveratrol [PMID 23557933]; aristolochic acid A [PMID 33212167]; arsenite(3-) [PMID 32406909]; benzo[a]pyrene [PMID 28461126]; benzo[a]pyrene diol epoxide I [PMID 19150397]; bis(2-chloroethyl) sulfide [PMID 19845377]; butanal [PMID 30002397]; caffeine [PMID 35688186]; clorgyline [PMID 19691856]; copper(II) sulfate [PMID 19549813]; coumarin [PMID 35688186]; cyclosporin A [PMID 25562108]; dicrotophos [PMID 28302478]; enzyme inhibitor [PMID 23301498]; formaldehyde [PMID 23649840]; genistein [PMID 20884965]; heptanal [PMID 30002397]; hexanal [PMID 30002397]; ivermectin [PMID 32959892]; nonanal [PMID 30002397].
SLK is affected by octanal [PMID 30002397]; pentanal [PMID 30002397]; phenobarbital [PMID 19159669, 23091169]; propanal [PMID 30002397]; ribonucleotide; valproic acid [PMID 23179753, 29154799].
SLK is in a complex with G3BP1.